# Polyuria
Organism: Homo sapiens
Source: DisGeNet, disease

Members (5):
- AVP, LEP, OXT, PRKCA, PTGES